Paxbp1 (MGI:MGI:1914617)
GO-CAM causal activity model. Organism: Mus musculus.

Annotated activities:
- Paxbp1 has histone methyltransferase binding; input Wdr5 [PMID 22862948]
- Paxbp1 acts causally upstream of or within regulation of skeletal muscle satellite cell proliferation [PMID 22862948]
- Paxbp1 acts causally upstream of or within positive regulation of myoblast proliferation [PMID 22862948]
- Paxbp1 acts causally upstream of or within positive regulation of transcription by RNA polymerase II (input Id3) [PMID 22862948]
- Paxbp1 has transcription factor binding; input Pax7; occurs in skeletal muscle tissue [PMID 22862948]
- Paxbp1 has transcription factor binding; input Pax3; occurs in skeletal muscle tissue [PMID 22862948]
Other statements:
- Paxbp1 (located in nucleus) [PMID 22862948]